Kinase: Abl2 (ABL proto-oncogene 2, non-receptor tyrosine kinase)
Species: Rattus norvegicus
Database: PhosphoSitePlus kinase-substrate dataset
Notation: residue and position, then seven residues on each side, with modifiable residues in lower case

Substrates (1):
- Nfkbib (NFKB inhibitor beta): Y161 PRDASDTyLTQSQDH (in vitro, human kinase)
